Type: protein
Organism: Homo sapiens

Curated causal relations that act on it:
- CDC7 (Cell division cycle 7-related protein kinase) down-regulates [this protein] by phosphorylation.
  Evidence (PMID 23314252; Homo sapiens): We show here that eco1 degradation requires the sequential actions of cdk1 and two additional kinases, cdc7-dbf4 and the gsk-3 homolog mck1.
- CDK1 (Cyclin-dependent kinase 1) down-regulates [this protein] by phosphorylation.
  Evidence (PMID 23314252; Homo sapiens): We show here that eco1 degradation requires the sequential actions of cdk1 and two additional kinases , cdc7-dbf4 and the gsk-3 homolog mck1.

Regulated entity: ESCO1
Identifier: Q5FWF5
Protein name: N-acetyltransferase ESCO1